Pathway figure: Molecular mechanisms underlying the oncogenic metabolic phenotype
Paper: Glycemic modulation in neuro-oncology: experience and future directions using a modified Atkins diet for high-grade brain tumors. Roy E. Strowd, et al. Neurooncol Pract. 2015 Sep;2(3):127-136. PMC4671322, F1
Text mining of the figure suggests these Homo sapiens genes: EGFR, IGF1R, PTEN, MTOR, MYC

Caption: Molecular mechanisms underlying the oncogenic metabolic phenotype. Oncogenic pathway alterations driving the Warburg effect involve (i) activation of the PI3 K/Akt/mTOR pathway driving a glycolytic state (light green arrows); (ii) pyruvate kinase induced negative regulation of glycolysis, which provides glycolytic intermediates necessary to facilitate macromolecular biosynthesis (orange arrows); and (iii) shunting of glucose through the pentose phosphate pathway to build redox potential (dark green arrows). In the first of these major metabolic alterations (light green arrows), PI3 K activates Akt, which stimulates aerobic glycolysis and enhances transcription factor expression including hypoxia-inducible factor 1 (HIF1) through the action of the mammalian target of rapamycin (mTOR). Expression of transcription factors including HIF1 and Oct 1 further drives a proglycolytic state by enhancing the activity of mitochondrial pyruvate dehydrogenase kinases, which shunt pyruvate back towards glycolysis and away from mitochondrial oxidative phosphorylation. In the second of these major metabolic alterations (orange arrows), C-myc-induced expression of cytosolic dimeric pyruvate kinase M2 functionally negatively regulates glycolysis, shunting free carbons back toward macromolecular biosynthesis, which supports cell proliferation. In the third major metabolic alteration, PKM2-mediated regulation of glycolysis also shunts glycolytic intermediates toward alternative carbon-consuming pathways (dark green arrows) including the pentose phosphate and hexosamine pathways, which generate reducing power in the form of NADPH. C–myc-driven conversion of glutamate to glutathione (GSH) and isocitrate dehydrogenase (IDH) mediated conversion of isocitrate to alpha-ketoglutarate (dark green arrows) also resulting in additional reducing power in the form of NADPH and GSH necessary to scavenge excess reactive oxygen species generation. Abbreviations: αKG, alpha-ketoglutarate; 2-HG, 2-hydroxyglutarate; AMPK, AMP-activated protein kinase; CHO, carbohydrate; EGFR, epidermal growth factor receptor; G6P, glucose-6-phosphate; GLUT, glucose transporter; GSH, glutathione; HIF, hypoxia-inducible factor; IDH, isocitrate dehydrogenase; IDH-mu, IDH-mutant; IGF-R1, insulin-like growth factor-1 receptor; MCT, monocarboxylic acid transporter; mTOR, mammalian target of rapamycin; NADPH, nicotinamide adenine dinucleotide phosphate; Oct 1, Octamer transcription factor 1; PI3 K, phosphoinositide 3-kinase; P53, tumor protein 53; PDGFR, platelet-derived growth factor receptor; PDH, pyruvate dehydrogenase; PDK, pyruvate dehydrogenase kinase; PEP, phosphoenolpyruvic acid; PKB, protein kinase B, also known as Akt; PKM2, pyruvate kinase-M2 isoenzyme; PPP, pentose phosphate pathway; PTEN, phosphatase and tensin homolog; RTK, receptor tyrosine kinase; TCA, tricarboxylic acid.
